Relations of Homo sapiens FHIT in KEGG, through Pathway Commons
The pairs below are inferred automatically from reactions and complexes. Any citations are for those, not for the pair itself.

FHIT catalyses a step that precedes the step catalysed by ACSL4; ACSM5; ACSS2; ADPGK; ASNS; ASS1; CARNS1; FBP1; HLCS; LIPT1; NADSYN1; PPCS; SEPHS1; SLC27A5.